glutaminyl-tRNAgln biosynthesis via transamidation
Source: HumanCyc, through Pathway Commons. Organism: Homo sapiens.
Pathway Commons derived these pairs by rule from the database's reactions. Any PMIDs belong to those reactions, and may not test the pair.

Binary relations derived from the pathway's reactions:
L-glutamine zwitterion is consumed under control of ASNS [PMID 2564390]; GLS2 [PMID 3214421, 10620514, 11015561, 17267261]; GLS [PMID 3214421, 10620514, 10719215, 11015561].
L-glutamate(1-) is used to produce adenosine 5'-monophosphate(2-) [PMID 8188258, 15779907].
L-glutamine zwitterion is used to produce ammonia; L-glutamate(1-) [PMID 762062, 1460020, 2564390, 3214421, 4348202, 4684686 and 16 more].
ASNS controls production of ammonia; L-glutamate(1-) [PMID 2564390, 2886907].
GLS controls production of ammonia [PMID 10719215]; L-glutamate(1-) [PMID 3214421, 10620514, 10719215, 11015561].
GLS2 controls production of ammonia [PMID 17267261]; L-glutamate(1-) [PMID 3214421, 10620514, 11015561, 17267261].

Genes (3): ASNS, GLS, GLS2
Small molecules (4): L-glutamate(1-); L-glutamine zwitterion; adenosine 5'-monophosphate(2-); ammonia